Organism: Homo sapiens

Steps in order:

Step 1: Binding
Reaction: JAK [plasma membrane (extrinsic to internal side of plasma membrane)] + cytokine receptor [plasma membrane (integral to plasma membrane)] => JAK:Cytokine receptor {form 3} [plasma membrane]
Where:
  JAK: family of Homo sapiens JAK1, JAK3, TYK2, JAK2; Drosophila melanogaster hop
  cytokine receptor: family of Homo sapiens IFNAR2, IFNAR1, IL10RB, IL1RAP, MPL, IL15RA, CNTFR, CSF2RA, CSF2RB, IL13RA1, IL2RG, IL7R, IFNGR2, CXCR2, CXCR1, IL10RA, IL17RA, IL1R1, IL2RB, IL12RB2, EPOR, IL5RA, IL12RB1, IL6R, IL13RA2, OSMR, GHR, IL3RA, LEPR, LIFR, IL2RA, IL9R, IL18R1, PRLR, IL6ST, IL4R, IL1R2, IFNGR1, CSF3R; Drosophila melanogaster dome
  JAK:Cytokine receptor {form 3} = complex of JAK, cytokine receptor
Evidence (PubMed): 12039028
Next: step 2

Step 2: Binding
Reaction: cytokine receptor [plasma membrane (integral to plasma membrane)] + Cytokine [extracellular region] + cytokine receptor [plasma membrane (integral to plasma membrane)] => Cytokine:Cytokine receptor [plasma membrane]
Where:
  Cytokine: any of IL17A, IFNG, IL5, IL4, IFNB1, IFNA17, IFNA14, IL18, IFNA5, IFNA21, IFNA7, IFNA10, IL9, IFNA2, IFNA1, LIF, FASLG, IL7, IFNA16, IFNA4, IFNA6, IL6, KITLG, IL3, CSF3, IFNW1, IL16, CD40LG, TNFSF10, IL15, IL12B, THPO, TXLNA, CXCL8, IL13, IL12A, CSF2, IL11, TNF, LTA, IL10, IFNA8, EPO, IL1B, IL1A
  Cytokine:Cytokine receptor = complex of JAK:Cytokine receptor {form 4}, Cytokine
  JAK:Cytokine receptor {form 4} = complex of JAK, JAK, cytokine receptor
  cytokine receptor (as a complex) = complex of cytokine receptor, cytokine receptor
Evidence (PubMed): 15541651, 9974393, 16750817
Next: step 3

Step 3: Autophosphorylation
Reaction: JAK + JAK => JAK_Yp {phosphorylated} + JAK_Yp {phosphorylated}
Compartment: plasma membrane (extrinsic to internal side of plasma membrane)
Where:
  JAK_Yp: family of Homo sapiens JAK1, JAK3, TYK2, JAK2; Drosophila melanogaster hop
Evidence (PubMed): 15541651, 9974393, 16750817
Next: step 4

Step 4: Phosphorylation reaction
Reaction: cytokine receptor + cytokine receptor => cytokine receptor_p {phosphorylated} + cytokine receptor_p {phosphorylated}
Compartment: plasma membrane (integral to plasma membrane)
Catalysed by: JAK_Yp {phosphorylated} [plasma membrane (extrinsic to internal side of plasma membrane)]
Where:
  cytokine receptor_p: family of Homo sapiens IFNAR2, IFNAR1, IL10RB, IL1RAP, MPL, IL15RA, CNTFR, CSF2RA, CSF2RB, IL13RA1, IL2RG, IL7R, IFNGR2, CXCR2, CXCR1, IL10RA, IL17RA, IL1R1, IL2RB, IL12RB2, EPOR, IL5RA, IL12RB1, IL6R, IL13RA2, OSMR, GHR, IL3RA, LEPR, LIFR, IL2RA, IL9R, IL18R1, PRLR, IL6ST, IL4R, IL1R2, IFNGR1, CSF3R; Drosophila melanogaster dome
Evidence (PubMed): 15541651
Next: step 10, step 5

Step 5: Binding
Reaction: cytokine receptor_p {phosphorylated} [plasma membrane (integral to plasma membrane)] + STAT [cytoplasm] => JAK:Cytokine receptor:STAT {form 1} [plasma membrane]
Where:
  STAT: any of STAT1, STAT2, STAT3, STAT4, STAT5B, STAT5A, STAT6
  JAK:Cytokine receptor:STAT {form 1} = complex of cytokine receptor_p, JAK_Yp {phosphorylated}, JAK_Yp {phosphorylated}, STAT
Evidence (PubMed): 15541651
Next: step 6

Step 6: Phosphorylation reaction
Reaction: STAT => STAT_Yp {phosphorylated}
Compartment: plasma membrane (extrinsic to internal side of plasma membrane)
Catalysed by: JAK_Yp {phosphorylated}, tyrosine phosphorylation of STAT protein
Where:
  STAT_Yp: any of STAT1, STAT2, STAT3, STAT4, STAT5B, STAT5A, STAT6
Evidence (PubMed): 12039028
Next: step 7

Step 7: Dissociation
Reaction: JAK:Cytokine receptor:STAT {form 2} [plasma membrane] => STAT_Yp {phosphorylated} [cytoplasm] + JAK:Cytokine receptor {form 2} [plasma membrane]
Where:
  JAK:Cytokine receptor:STAT {form 2} = complex of JAK_Yp {phosphorylated}, JAK_Yp {phosphorylated}, cytokine receptor_p, STAT_Yp {phosphorylated}
  JAK:Cytokine receptor {form 2} = complex of JAK_Yp {phosphorylated}, JAK_Yp {phosphorylated}, cytokine receptor_p
Evidence (PubMed): 12039028
Next: step 8

Step 8: Binding
Reaction: STAT_Yp {phosphorylated} + STAT_Yp {phosphorylated} => STAT dimer_Yp
Compartment: cytoplasm
Where:
  STAT dimer_Yp = complex of STAT_Yp {phosphorylated}, STAT_Yp {phosphorylated}
Evidence (PubMed): 12039028
Next: step 9

Step 9: Translocation
Reaction: STAT dimer_Yp [cytoplasm] => STAT dimer_Yp [nucleus]
Evidence (PubMed): 12039028

Step 10: Binding
Reaction: Grb2 [cytoplasm] + cytokine receptor_p [plasma membrane (integral to plasma membrane)] => cytokine receptor:Grb2 [plasma membrane]
Where:
  Grb2: family of Homo sapiens GRB2; Caenorhabditis elegans sem-5; Drosophila melanogaster drk; Mus musculus Grb2; Xenopus laevis grb2.L
  cytokine receptor:Grb2 = complex of Grb2, cytokine receptor_p
Evidence (PubMed): 15541651

Step 11: Transcription
Template: target gene (IMR_0100839) [chromatin]
Product: mRNA (IGS_0000040) [nucleoplasm]
Regulated by: STAT dimer_Yp_Sp [chromatin]
Where:
  STAT dimer_Yp_Sp = complex of STAT_Yp_Sp {2 x phosphorylated}, STAT_Yp_Sp {2 x phosphorylated}
  STAT_Yp_Sp: any of STAT1, STAT2, STAT3, STAT4, STAT5B, STAT5A, STAT6
Evidence (PubMed): 14607831

Members (sub-pathways included) (280): ACVR1, ACVR1B, ACVR2A, ACVR2B, ACVRL1, AKT1, AKT2, AKT3, ALK, AMHR2, ARAF, BMPR1A, BMPR1B, BMPR2, BRAF, BTK, CAMK2A, CAMK2B, CAMK2D, CAMK2G, CCNH, CD40LG, CDC7, CDK1, CDK2, CDK3, CDK4, CDK5, CDK6, CDK7, CDK8, CDK9, CHUK, CNTFR, CSF2, CSF2RA, CSF2RB, CSF3, CSF3R, CSK, CSNK1A1, CSNK1D, CSNK1E, CSNK1G1, CSNK1G2, CSNK1G3, CXCL8, CXCR1, CXCR2, EGFR, EPO, EPOR, FASLG, FGFR1, FGFR2, FGFR3, FGFR4, FLT1, FLT4, FYN, GFRA1, GHR, GRB2, GRK2, GRK3, GRK4, GRK5, GRK6, GRK7, GSK3A, GSK3B, HRAS, IFNA1, IFNA10, IFNA14, IFNA16, IFNA17, IFNA2, IFNA21, IFNA4, IFNA5, IFNA6, IFNA7, IFNA8, IFNAR1, IFNAR2, IFNB1, IFNG, IFNGR1, IFNGR2, IFNW1, IGF1R, IGS_0000018, IGS_0000040, IKBKB, IKBKE, IKBKG, IL10, IL10RA, IL10RB, IL11, IL12A, IL12B, IL12RB1, IL12RB2, IL13, IL13RA1, IL13RA2, IL15, IL15RA, IL16, IL17A, IL17RA, IL18, IL18R1, IL1A, IL1B, IL1R1, IL1R2, IL1RAP, IL2RA, IL2RB, IL2RG, IL3, IL3RA, IL4, IL4R, IL5, IL5RA, IL6, IL6R, IL6ST, IL7, IL7R, IL9, IL9R, IMR_0100839, INSR, IRAK1, IRAK2, IRAK4, ITK, JAK1, JAK2, JAK3, KDR, KIT, KITLG, KRAS, LCK, LEPR, LIF, LIFR, LTA, LTK, MAP2K1, MAP2K2, MAP2K3, MAP2K4, MAP2K5, MAP2K6, MAP2K7, MAP3K1, MAP3K10, MAP3K11, MAP3K12, MAP3K13, MAP3K14, MAP3K2, MAP3K21, MAP3K3, MAP3K5, MAP3K7, MAP3K8, MAP3K9, MAP4K2, MAP4K3, MAPK1, MAPK10, MAPK11, MAPK12, MAPK13, MAPK14, MAPK3, MAPK7, MAPK8, MAPK9, MAPKAPK2, MAPKAPK3, MAPKAPK5, MET, MKNK1, MNAT1, MOS, MPL, MTOR, NGFR, NLK, NRAS, NTRK1, OSMR, PAK1, PAK2, PAK4, PAK5, PAK6, PDGFRA, PDGFRB, PDPK1, PLK1, PLK3, PRKAA1, PRKAA2, PRKAB1, PRKAB2, PRKACA, PRKACB, PRKACG, PRKAG1, PRKAG2, PRKAG3, PRKAR1A, PRKAR1B, PRKAR2A, PRKAR2B, PRKCA, PRKCB, PRKCD, PRKCE, PRKCG, PRKCH, PRKCI, PRKCQ, PRKCZ, PRKG1, PRKG2, PRLR, PTK2, PTK2B, PTPN11, PTPN6, RAF1, RIPK1, RIPK2, RIPK3, RPS6KA1, RPS6KA2, RPS6KA3, RPS6KA6, RPS6KB1, RPS6KB2, RYK, SOCS1, SOCS2, SOCS3, SOCS4, SOCS5, SOCS6, SOCS7, SOS1, SOS2, SRC, STAT1, STAT2, STAT3, STAT4, STAT5A, STAT5B, STAT6, SYK, TEC, TGFBR1, TGFBR2, THPO, TNF, TNFSF10, TXLNA, TYK2, WEE1, ZAP70
Drosophila melanogaster genes: Dsor1, Raf, Ras85D, Sos, dome, drk, hop, rl
Mus musculus genes: Grb2
Caenorhabditis elegans genes: let-60, lin-45, mek-2, mpk-1, sem-5, sos-1
Xenopus laevis genes: grb2.L

Pathway: JAK-STAT pathway and regulation pathway ( JAK-STAT pathway and regulation pathway Diagram )
INOH (Pathway Commons 12) P143; GO: cell surface receptor signaling pathway via JAK-STAT (GO:0007259)

Child pathways:
- Positive regulation of (Transcription of SOCS by STAT dimer) in JAK STAT pathway ( JAK-STAT pathway and regulation pathway Diagram ) (followed by: )
- Negative regulation of (Dimerization of STAT) in JAK STAT pathway ( JAK-STAT pathway and regulation pathway Diagram )
- Negative regulation of (Phosphorylation of cytokine receptor) in JAK STAT pathway ( JAK-STAT pathway and regulation pathway Diagram )
- Gene expression of SOCS by STAT dimer ( JAK-STAT pathway and regulation pathway Diagram )
- ERK cascade ( JAK-STAT pathway and regulation pathway Diagram )
- Raf activation signaling (through Grb2 and Sos) ( JAK-STAT pathway and regulation pathway Diagram )
- Negative regulation of (Phosphorylation of JAK) in JAK STAT pathway ( JAK-STAT pathway and regulation pathway Diagram )

Evidence (PubMed): 12039028, 15541651, 16750817